Target: SPRED1
Organism: Homo sapiens
Identifier: Q7Z699
Protein name: Sprouty-related, EVH1 domain-containing protein 1

Regulation collected from pathway and interaction resources:
KIT (Mast/stem cell growth factor receptor Kit) activates SPRED1 [CancerCellMap, Cui2007, HPRD, NetPath, PhosphoPoint, Wang; PMID 11493923, 12646235]
EGFR (Epidermal growth factor receptor) inhibits SPRED1 [PhosphoSite, REACH, SIGNOR; PMID 32697994]
AR (Androgen receptor) regulates transcription of SPRED1 [HTRIdb; PMID 20610535]
hsa-miR-126 targets the mRNA of SPRED1 [miR2Disease, miRTarBase, ncRDeathDB; PMID 18694566, 18987025, 22525256, 23811937, 26381870]
hsa-miR-1-3p targets the mRNA of SPRED1 [miRTarBase; PMID 23625462, 32396270]
hsa-miR-126* targets the mRNA of SPRED1 [miRTarBase, ncRDeathDB; PMID 28100645, 22525256]
hsa-miR-132 targets the mRNA of SPRED1 [miRTarBase; PMID 25945589]
hsa-miR-21* targets the mRNA of SPRED1 [miRTarBase; PMID 32396270]
Phosphorylation at Ser105 by EGFR [PhosphoSite, REACH, SIGNOR; PMID 32697994]
Binding partners, no direction known: CREB5 [HuRI, IntAct; PMID 32296183, 32814053]; HPCAL4 [HuRI, IntAct; PMID 32296183, 32814053]; NCALD [HuRI, IntAct; PMID 32296183, 32814053]; PIH1D2 [HuRI, IntAct; PMID 32296183, 32814053]; PPP1CA [HINT, HPRD, IntAct, Lit-BM-17, SPIKE; PMID 19389623, 22321011, 15231748]

Intercellular roles and location: intracellular, plasma membrane, transmembrane, transmembrane predicted
NetPath pathways: Kit Receptor; Thymic stromal lymphopoietin (TSLP)